RORA
Organism: Homo sapiens
Identifier: P35398
Protein name: Nuclear receptor ROR-alpha

Regulation collected from pathway and interaction resources:
- CSNK1A1 (Casein kinase I isoform alpha) acts on RORA [PhosphoSite; PMID 30025153, 32686824, 34157297]
- PRKCA (Protein kinase C alpha type) acts on RORA [PhosphoSite, SIGNOR, Sparser, iPTMnet; PMID 20122401, 33758546]
- CEL complex acts on RORA [CellChatDB, CellPhoneDB; PMID 12467577]
- DHCR24 complex acts on RORA [CellChatDB, CellPhoneDB; PMID 12467577]
- LIPA complex acts on RORA [CellChatDB, CellPhoneDB; PMID 12467577]
- MAPK1 (Mitogen-activated protein kinase 1) inhibits RORA [PhosphoSite, SIGNOR, iPTMnet; PMID 17512500]
- SUMO1 (Small ubiquitin-related modifier 1) activates RORA [SPIKE; PMID 19041634]
- Signalling regulators without a cited paper, each activates RORA: ARNT, HIF1A [Wang]
- AR (Androgen receptor) induces transcription of RORA [ExTRI, HTRIdb; PMID 24119295, 20610535]
- HIF1A (Hypoxia-inducible factor 1-alpha) induces transcription of RORA [ExTRI, Pavlidis2021, RegNetwork, TRED, TRRUST, DoRothEA confidence A; PMID 14742449, 15270719]
- EPAS1 (Endothelial PAS domain-containing protein 1) regulates transcription of RORA [PAZAR; PMID 20061373]
- FOXP3 (Forkhead box protein P3) regulates transcription of RORA [HTRIdb; PMID 20554955]
- RORC (Nuclear receptor ROR-gamma) induces transcription of RORA [ExTRI, NTNU.Curated; PMID 17601883]
- SP1 (Transcription factor Sp1) induces transcription of RORA [RegNetwork, TRED, TRRUST, DoRothEA confidence A; PMID 14742449]
- SP3 (Transcription factor Sp3) induces transcription of RORA [RegNetwork, TRED, TRRUST, DoRothEA confidence A; PMID 14742449]
- Transcription factors without a cited paper, each regulates transcription of RORA: STAT3 [KEGG, RegNetwork, TRED, DoRothEA confidence A]
- hsa-miR-10a-5p targets the mRNA of RORA [miRTarBase; PMID 31832575]
- hsa-miR-33b targets the mRNA of RORA [miRTarBase; PMID 23716591]
- Phosphorylation at Ser35 by PRKCA [PhosphoSite, SIGNOR, Sparser; PMID 20122401, 33758546]
- Phosphorylation at Ser100 by PRKCA [PhosphoSite]; CSNK1A1 [PhosphoSite]
- Phosphorylation at Thr128 by MAPK1 [PhosphoSite]
- Phosphorylation at Thr216 by MAPK1 [PhosphoSite]
- Binding partners, no direction known: COPS5 [HPRD, InnateDB; PMID 15604093]; EP300 [HPRD, Lit-BM-17, SPIKE; PMID 9862959, 16713569]; FOXP3 [InnateDB, Lit-BM-17; PMID 18354202]; LMO3 [HPRD, SPIKE; PMID 16713569]; MED1 [HPRD, SPIKE; PMID 10478845, 16713569]; MYOD1 [HPRD, SPIKE; PMID 9862959, 16713569]; NCOA1 [HINT, Lit-BM-17; PMID 23975195, 15604093, 20203100]; NCOA2 [HPRD, SPIKE; PMID 10478845, 16713569]; NME1 [HPRD, InnateDB, SPIKE; PMID 8858107, 16713569]; NME2 [HPRD, SPIKE; PMID 8858107, 16713569]; NR0B1 [HPRD, Lit-BM-17, SPIKE; PMID 16713569]; PNRC1 [HPRD, InnateDB; PMID 15604093]; PNRC2 [HPRD, InnateDB; PMID 15604093]; PROX1 [HPRD, InnateDB; PMID 15604093]; PSMC5 [HPRD, InnateDB, Lit-BM-17, SPIKE; PMID 16189514, 16713569, 15604093]; RORA [HINT, HPRD; PMID 25651181, 7935491]; SMAD2 [KEGG]; TIFA [KEGG]

Intercellular roles and location: intracellular, receptor
SIGNOR pathways: Circadian clock